Organism: Betacoronavirus England 1
Assembly: Heterodimer

Components:
1. rep processed chain (Replicase polyprotein 1ab, UniProt K9N7C7-PRO_0000422448), 1 copy
2. rep processed chain (Replicase polyprotein 1ab, UniProt K9N7C7-PRO_0000422453), 1 copy

Disease: Coronavirus infectious disease [EFO:0007224]: results in infection in animals and humans, has material basis in coronaviruses, which are transmitted by droplet spread of respiratory secretions or transmitted by ingestion of contaminated food.
Evidence: biological system reconstruction evidence based on orthology evidence used in manual assertion (ECO:0005544)
References: PMID 28031370, PMID 32288963, PMID 29152578

Complex: MERS-CoV NSP10-NSP16 2'-O-methyltransferase complex
Complex Portal accession: CPX-5784
Also called: MERS-CoV NSP16/NSP10 complex

2'-O-methyltransferase complex of the MERS coronavirus which mediates mRNA cap 2'-O-ribose methylation to the 5'-cap structure of viral mRNAs using S-adenosyl-L-methionine (SAM, CHEBI:15414) as the methyl donor. The cap structure is essential for efficient splicing, nuclear export, translation and mRNA stability.

Properties: NSP10 forms a homododecamer in isolation. MW ~ 50kD.

Gene Ontology: mRNA (nucleoside-2'-O-)-methyltransferase activity (GO:0004483); 7-methylguanosine mRNA capping (GO:0006370); S-adenosyl-L-methionine binding (GO:1904047); mRNA cap methyltransferase complex (GO:0031533); RNA binding (GO:0003723)